Protein-Based Adjuvants for Vaccines as Immunomodulators of the Innate and Adaptive Immune Response: Current Knowledge, Challenges, and Future Opportunities
Protein-Based Adjuvants for Vaccines as Immunomodulators of the Innate and Adaptive Immune Response: Current Knowledge, Challenges, and Future Opportunities. Diego A. Díaz-Dinamarca, et al. Pharmaceutics. 2022 Aug;14(8):1671. PMC9414397, F4

Molecular targets of hemocyanin and the adaptive immune response associated with C-type lectin receptor and TLR-4. The model shows that hemocyanins cooperate with mannose receptors and TLR4 at the cell surface of APC, to initiate a proinflammatory response. Hemocyanins activate TLR4 to stimulate MAPK-dependent downstream signaling pathways, as shown in . In addition, hemocyanins are endocytosed and activate the Toll/interleukin-1 receptor (TIR) domain-containing adapter-inducing IFNβ (TRIF) pathway. As an adjuvant, hemocyanin stimulates innate immune cells to induce Th1-cell adaptive immune responses.

Text mining of the figure suggests these Homo sapiens genes: MAL, MYD88, IRAK4, IRAK1, IRAK2, TRAF6, TAB2, TAB3, TRAF3, TBK1, IRF3
